PADI1: innate immunity interactions
Curated in InnateDB. Organism: Homo sapiens.

Enzymatic reaction involving PADI1 and FLG (enzymatic reaction; PADI1 as enzyme, FLG as enzyme target). enzymatic study, PMID 21531719
Enzymatic reaction involving PADI1 and FLG2 (enzymatic reaction; PADI1 as enzyme, FLG2 as enzyme target). enzymatic study, PMID 21531719
NFKB1 interacts with PADI1 (physical association). chromatin immunoprecipitation assay, epidermal cell, keratinocyte, PMID 20596086